SLAIN2
Organism: Homo sapiens

Complexes listed under this subunit:
- CLIP1 x4, SLAIN2 x4 [PDB; PDB:3rdv]